Automatic matches of the figure's words to Homo sapiens gene names (unchecked): TGFA, EGF, PTEN, BAD, KRAS

Caption: Activation of EGFR signaling in non-small-cell lung cancer (NSCLC) can occur via disruption of several different components at multiple levels of the pathway. (A) Different proteins in the EGFR pathway can be activated (red) or inactivated (blue) by underlying genetic or epigenetic changes at the DNA level, leading to aberrant pathway activity and oncogenic signaling in NSCLC. Examples of key oncogenes affected include EGFR, RAS, PIK3CA, and AKT. Conversely, examples of tumor suppressors that are inactivated include PTEN and RASSF1. (B) Genetic and epigenetic mechanisms responsible for the disruption of genes in the EGFR signaling pathway in NSCLC include DNA copy number alterations (amplification or deletion), point mutations, and DNA methylation changes. Thus, it is important to consider multiple aspects of the genome and epigenome simultaneously to elucidate the mechanisms driving pathway deregulation. This illustration was generated using Ingenuity Pathway Analysis software.
Paper: Translating cancer ‘omics’ to improved outcomes. Emily A. Vucic, et al. Genome Res. 2012 Feb;22(2):188-195. PMC3266027, Figure 1
Pathway figure: Activation of EGFR signaling in non-small-cell lung cancer (NSCLC) can occur via disruption of several different components at multiple levels of the pathway
